seratrodast
Rattus norvegicus, Comparative Toxicogenomics Database, MeSH C060230

Effects on cell and tissue processes:
- [seratrodast binds to and results in decreased activity of TBXA2R protein] inhibits the reaction [Tobacco Smoke Pollution results in increased vasoconstriction], in Pia Mater, Arterioles (PMID 9707209)
